STAT5 Activation

Organism: Homo sapiens
Source: Reactome R-HSA-9645135; GO: response to cytokine (GO:0034097)

Signal transducer and activator of transcription (STAT) constitutes a family of universal transcription factors. STAT5 refers to two highly related proteins, STAT5A and STAT5B, with critical function in cell survival and proliferation. Several upstream signals including cytokines and growth factors can trigger STAT5 activation.
PMID: 23103841

Parent pathway: FLT3 Signaling

Steps in order:

(1) Activators bind STAT5
STAT5 [cytosol] + Activators of STAT5 [plasma membrane] -> Activators of STAT5:STAT5 [cytosol]
Signal transducer and activator of transcription (STAT5A/STAT5B) is a key component in several cell signaling and gene transcription process and regulated cell survival and proliferation. STAT5 is activated by multiple upstream activators including cytokines and growth factors. The process begins when an active upstream regulator binds STAT5 to initiate its phosphorylation (Nabinger et al, 2013).
Where:
  STAT5 = any of STAT5A, STAT5B
  Activators of STAT5 = any of Active FLT3:GRB2:p-Y-GAB2:PTPN11, Active FLT3:PTPN11
  Active FLT3:GRB2:p-Y-GAB2:PTPN11 = complex of PTPN11, Active FLT3:GRB2:p-Y-GAB2
  Active FLT3:GRB2:p-Y-GAB2 = complex of p-Y-GAB2, Active FLT3: GRB2
  p-Y-GAB2: with O4'-phospho-L-tyrosine
  Active FLT3: GRB2 = complex of GRB2-1, Active FLT3
  Active FLT3 = complex of 2 Autophosphorylated FLT3, FLT3LG dimer
  Autophosphorylated FLT3: with O4'-phospho-L-tyrosine at 589, O4'-phospho-L-tyrosine at 591, O4'-phospho-L-tyrosine at 599, O4'-phospho-L-tyrosine at 768, O4'-phospho-L-tyrosine at 955, O4'-phospho-L-tyrosine at 969
  FLT3LG dimer = complex of 2 FLT3LG
  Active FLT3:PTPN11 = complex of PTPN11, Active FLT3
  Activators of STAT5:STAT5 = complex of STAT5, Activators of STAT5
PMID: 23103841
Follows, from another pathway: Active FLT3:GRB2:p-Y-GAB2 binds PTPN11 (in FLT3 Signaling); Active FLT3 binds PTPN11 (in FLT3 Signaling)
Leads to: step 2

(2) Activator phosphorylates STAT5
Activators of STAT5:STAT5 + 2 ATP -> 2 ADP + Activators of STAT5:p-STAT5
Compartment: cytosol
Signal transducer and activator of transcription (STAT5A/STAT5B) is regulated by extracellular factors including cytokines and growth factors. Activators bind and phosphorylate STAT5 which results in its activation (Nabinger et al, 2013).
Where:
  Activators of STAT5:p-STAT5 = any of Activators of STAT5, p-STAT5A, p-STAT5B
  p-STAT5A, p-STAT5B = any of p-Y694-STAT5A, p-Y699-STAT5B
  p-Y694-STAT5A: with O4'-phospho-L-tyrosine at 694
  p-Y699-STAT5B: with O4'-phospho-L-tyrosine at 699
PMID: 23103841
Leads to: step 3

(3) p-STAT5 dissociates from activator:STAT5 complex
Activators of STAT5:p-STAT5 [cytosol] -> Activators of STAT5 [plasma membrane] + p-STAT5A, p-STAT5B [cytosol]
Signal transducer and activator of transcription (STAT5A/STAT5B) is activated by a range of upstream signals including cytokines and growth factors. Activators bind and phosphorylate STAT5 following which STAT5 is released from the complex and translocates to the nucleus to regulate gene transcription (Nabinger et al, 2013).
PMID: 23103841

Members (7): FLT3, FLT3LG, GAB2, GRB2, PTPN11, STAT5A, STAT5B